N-acetyl-alpha-D-quinovosaminyl-diphospho-ditrans,octacis-undecaprenol (cpd47530) in ModelSEED biochemistry

formula C63H103NO11P2, charge -2, mass 1112.454; SMILES CC(=O)N[C@H]1[C@@H](OP(=O)([O-])OP(=O)([O-])OC/C=C(/C)CC/C=C(/C)CC/C=C(/C)CC/C=C(/C)CC/C=C(/C)CC/C=C(/C)CC/C=C(/C)CC/C=C(/C)CC/C=C(\C)CC/C=C(\C)CCC=C(C)C)O[C@H](C)[C@@H](O)[C@@H]1O; InChIKey PTRCKQFHHUDBPZ-OIZHHVDHSA-L

Synonyms: bactoprenyl-diphospho-N-acetyl-quinovosamine

MetaCyc CPD-24438

Formed in:
- di-trans,poly-cis-Undecaprenyl phosphate + UDP-6-deoxy-N- acetylglucosamine <=> UMP + N-acetyl-alpha-D-quinovosaminyl-diphospho-ditrans,octacis-undecaprenol (rxn59771)
Consumed in:
- GDP-mannose + N-acetyl-alpha-D-quinovosaminyl-diphospho-ditrans,octacis-undecaprenol <=> GDP + H+ + alpha-D-mannosyl-(1->3)-N-acetyl-beta-D-quinovosaminyl-diphospho-ditrans,octacis-undecaprenol (rxn57939)